DDHD1 (Homo sapiens): relations recorded in HumanCyc
These relations were computed from reaction records, so a cited paper may support only one of the underlying steps.

DDHD1 controls production of 2-arachidonoyl-sn-glycero-3-phosphate(2-) [PMID 20359546].